MNXR150647: beta-amyrin 11-oxidase

Reaction: beta-amyrin + 2 a reduced flavin + 2 O2 = 11-oxo-beta-amyrin + 2 an oxidized flavin + 3 H2O
Not balanced or not checked.
Compounds:
- beta-amyrin (MNXM1077; chebi:10352), C30H50O, charge 0, SMILES CC1(C)CC[C@]2(C)CC[C@]3(C)C(=CC[C@@H]4[C@@]5(C)CC[C@H](O)C(C)(C)[C@@H]5CC[C@]43C)[C@@H]2C1
- a reduced flavin (MNXM728238; chebi:62787), C12H11N4O2*, charge 0, SMILES [*]N1C2=CC(C)=C(C)C=C2NC2=C1NC(=O)NC2=O
- O2 (MNXM735438; chebi:15379), O2, charge 0, SMILES O=O
- 11-oxo-beta-amyrin (MNXM1371461; metacycM:CPD-13667), C30H48O2, charge 0, SMILES CC1(C)CC[C@]2(C)CC[C@]3(C)C(=CC(=O)C4[C@@]5(C)CC[C@H](O)C(C)(C)C5CC[C@]43C)C2C1
- an oxidized flavin (MNXM729100; chebi:60531), C12H8N4O2*, charge -1, SMILES [*]N1C2=CC(C)=C(C)C=C2N=C2C(=O)[N-]C(=O)N=C21
- H2O (WATER; mnx:WATER), H2O, charge 0, SMILES [H]O[H]
EC numbers: 1.14.14.152 (beta-amyrin 11-oxidase)

The same reaction in each source database:
- MetaCyc RXN-12680: beta-amyrin + 2 dioxygen + 2 a reduced [NADPH-hemoprotein reductase] => 11-oxo-beta-amyrin + 3 H2O + 2 an oxidized [NADPH-hemoprotein reductase]
